 (BioModels MODEL2408040001): Germicidin Biosynthesis
Organism: an unnamed organism
4 reactions and 1 gene.

- H+ + 3-Oxoisohexanoyl-[acyl-carrier protein] + (2S)-ethylmalonyl-CoA => CoA + CO2 + acyl carrier protein + germicidin A in the cytoplasm. germicidine synthase (germicidin A), encoded by SCO7221.
- H+ + 3-Oxoante-isoheptanoyl-[acyl-carrier protein] + (S)-Methylmalonyl-CoA => CoA + CO2 + acyl carrier protein + germicidin B in the cytoplasm. germicidine synthase (germicidin B), encoded by SCO7221.
- H+ + 3-Oxoante-isoheptanoyl-[acyl-carrier protein] + (2S)-ethylmalonyl-CoA => CoA + CO2 + acyl carrier protein + germicidin C in the cytoplasm. germicidine synthase (germicidin C), encoded by SCO7221.
- H+ + 3-Oxoisohexanoyl-[acyl-carrier protein] + (S)-Methylmalonyl-CoA => CoA + CO2 + acyl carrier protein + germicidin D in the cytoplasm. germicidine synthase (germicidin D), encoded by SCO7221.